A mathematical model (Homo sapiens)

Compartments: cell (size 1); cytosol (size 1); extracellular space (size 1)

Species
- fructose-1,6-bisphosphate [cell]: symbol m_C00354_c_cell; initial 1; KEGG C00354
- fructose-1,6-bisphosphate [cytosol]: symbol m_C00354_c_cytosol; initial 1; KEGG C00354
- ATP [cell]: symbol m_CHEBI_15422_c_cell; initial 1; CHEBI:15422; HMDB HMDB0000538; KEGG C00002; PubChem 5957
- ATP [cytosol]: symbol m_CHEBI_15422_c_cytosol; initial 1; CHEBI:15422; HMDB HMDB0000538; KEGG C00002; PubChem 5957
- fructose-6-phosphate [cell]: symbol m_CHEBI_15946_c_cell; initial 1; CHEBI:15946; HMDB HMDB0000124; KEGG C00085; PubChem 69507
- fructose-6-phosphate [cytosol]: symbol m_CHEBI_15946_c_cytosol; initial 1; CHEBI:15946; HMDB HMDB0000124; KEGG C00085; PubChem 69507
- AMP [cell]: symbol m_CHEBI_16027_c_cell; initial 1; CHEBI:16027; HMDB HMDB0000045; KEGG C00020; PubChem 6083
- ADP [cell]: symbol m_CHEBI_16761_c_cell; initial 1; CHEBI:16761; HMDB HMDB0001341; KEGG C00008; PubChem 6022
- ADP [cytosol]: symbol m_CHEBI_16761_c_cytosol; initial 1; CHEBI:16761; HMDB HMDB0001341; KEGG C00008; PubChem 6022
- pyruvate [cell]: symbol m_CHEBI_32816_c_cell; initial 1; CHEBI:32816; HMDB HMDB0000243; KEGG C00022; PubChem 1060
- pyruvate [cytosol]: symbol m_CHEBI_32816_c_cytosol; initial 1; CHEBI:32816; HMDB HMDB0000243; KEGG C00022; PubChem 1060
- glucose [cytosol]: symbol m_CHEBI_4167_c_cytosol; initial 1; CHEBI:4167; HMDB HMDB0000122; KEGG C00031; PubChem 5793
- glucose [extracellular space]: symbol m_CHEBI_4167_c_extracellular_space; initial 1; CHEBI:4167; HMDB HMDB0000122; KEGG C00031; PubChem 5793
- glucose-6-phosphate [cell]: symbol m_CHEBI_4170_c_cell; initial 1; CHEBI:4170; HMDB HMDB0001401; KEGG C00092; PubChem 5958
- glucose-6-phosphate [cytosol]: symbol m_CHEBI_4170_c_cytosol; initial 1; CHEBI:4170; HMDB HMDB0001401; KEGG C00092; PubChem 5958
- phosphoenolpyruvate [cell]: symbol m_CHEBI_44897_c_cell; initial 1; CHEBI:44897; HMDB HMDB0000263; KEGG C00074; PubChem 1005
- phosphoenolpyruvate [cytosol]: symbol m_CHEBI_44897_c_cytosol; initial 1; CHEBI:44897; HMDB HMDB0000263; KEGG C00074; PubChem 1005
- hexokinase [cytosol]: symbol p_F5IXG6_c_cytosol; initial 1; UniProt F5IXG6
- GLUT2 [cytosol]: symbol p_P11168_c_cytosol; initial 1; UniProt P11168 SLC2A2
- pyruvate kinase [cytosol]: symbol p_Q16715_c_cytosol; initial 1; UniProt Q16715
- Phosphofructokinase-1 [cytosol]: symbol p_Q9M0F9_c_cytosol; initial 1; UniProt Q9M0F9 PFK1

Reactions
1. phosphorylation of glucose to glucose-6-phosphate (biochemical reaction): ATP [cytosol] + glucose [cytosol] => ADP [cytosol] + glucose-6-phosphate [cytosol]
2. conversion of phosphoenolpyruvate and ADP to pyruvate and ATP (biochemical reaction): ADP [cytosol] + phosphoenolpyruvate [cytosol] => ATP [cytosol] + pyruvate [cytosol]
3. conversion of fructose-6-phosphate and ATP into fructose-1,6-bisphosphate and ADP (biochemical reaction): ATP [cytosol] + fructose-6-phosphate [cytosol] => fructose-1,6-bisphosphate [cytosol] + ADP [cytosol]
4. GLUT2-mediated glucose transport (transport): glucose [extracellular space] => glucose [cytosol]

This is Pathway model generated from mapped JSON (SBML model, repository BIOIN401/Project14-T2PW).

Organism: Homo sapiens